# Zur - Bacillales

Organism: Bacillales
Source: RegPrecise 3
Regulator type: Transcription factor
Regulation mode: repressor
Genomes: Bacillus clausii KSM-K16 (11 genes); Oceanobacillus iheyensis HTE831 (10 genes); Bacillus subtilis subsp. subtilis str. 168 (10 genes); Bacillus cereus ATCC 14579 (6 genes); Geobacillus kaustophilus HTA426 (3 genes); Bacillus halodurans C-125 (9 genes); Bacillus licheniformis DSM 13 (10 genes); Bacillus pumilus SAFR-032 (8 genes); Paenibacillus sp. JDR-2 (8 genes); Bacillus amyloliquefaciens FZB42 (8 genes); Anoxybacillus flavithermus WK1 (5 genes)
Most common sites: CAAAACGTAATAATTACGATTTA, TTAATCGTAATGTTGACGATTAA, TTATACGTAATTATTACGTTCAA, CTAATCGTAATAGTTACGAAATA, TTAATAGTAATGATTACGGAAAA, TAAATCGGAAGCATTCTGAATAA

Regulated gene orthologs, most conserved first:
- yciC (Putative metal chaperone, involved in Zn homeostasis, GTPase of COG0523 family): 10 of 11 genomes (ABC4020, OB3429, BSU03360, BC1705, BH1790, BLi03212, BPUM_3311, Pjdr2_3068, RBAM_003550, Aflv_0397)
- znuC (Zinc ABC transporter, ATP-binding protein ZnuC): 7 of 11 genomes (ABC1702, OB2396, BC4279, GK2471, BH1394, BPUM_2243, Aflv_0867)
- znuB (Zinc ABC transporter, inner membrane permease protein ZnuB): 7 of 11 genomes (ABC1703, OB2397, BC4278, GK2470, BH1395, BPUM_2242, Aflv_0868)
- zur (Zinc homeostasis transcriptional regulator Zur, Fur family): 7 of 11 genomes (ABC1704, OB2398, BC4277, GK2469, BH1396, BPUM_2241, Aflv_0869)
- rpsN2 (30S ribosomal protein S14): 6 of 11 genomes (ABC4019, OB3432, BSU08880, BLi00952, BPUM_3312, RBAM_009150)
- rpmGA1 (50S ribosomal protein L33): 5 of 11 genomes (BC4339, BLi02553, BPUM_3310, RBAM_022140, Aflv_1438)
- adcA (Mn2+/Zn2+ ABC transporter Zn(II)-binding lipoprotein): 4 of 11 genomes (ABC1117, BSU02850, Pjdr2_3067, RBAM_003110)
- adcC (Mn2+/Zn2+ ABC transporter ATP-binding protein): 4 of 11 genomes (ABC1116, BSU02860, Pjdr2_3065, RBAM_003120)
- adcB (Mn2+/Zn2+ ABC transporter permease): 4 of 11 genomes (ABC1115, BSU02870, Pjdr2_3066, RBAM_003130)
- rpmE2 (50S ribosomal protein L31 type B): 4 of 11 genomes (BSU30700, BLi03214, BPUM_2709, RBAM_027710)
- ytiB (Carbonic anhydrase (EC 4.2.1.1)): 4 of 11 genomes (BSU30690, BLi03211, BPUM_2707, RBAM_027700)
- zinT (candidate zinc-binding lipoprotein): 3 of 11 genomes (ABC1118, OB1278, BSU26830)
- folE2 (GTP cyclohydrolase I (EC 3.5.4.16) type 2): 3 of 11 genomes (BSU03340, BH0998, BLi00762)
- sufE2 (Putative iron-sulfur cluster assembly scaffold protein for SUF system, SufE2): 2 of 11 genomes (BH0369, BLi01970)
- OB3434 (Hypothetical protein): 1 of 11 genomes (OB3434)
- yciB (putative metal uptake system lipoprotein): 1 of 11 genomes (BSU03350)
- BH0366 (Putative metal chaperone, involved in Zn homeostasis, GTPase of COG0523 family): 1 of 11 genomes (BH0366)
- BH0367 (NADH-ubiquinone oxidoreductase 51 kDa subunit): 1 of 11 genomes (BH0367)
- BH0368 (Deoxycytidine triphosphate deaminase (EC 3.5.4.13)): 1 of 11 genomes (BH0368)

Biological process: Zinc homeostasis
Effector: Zinc ion, (Zn2+)
Regulator family: FUR
